Organism: Oryza sativa

Steps, following the curated links (steps without a link are placed after those that make their inputs):

Step 1. signaling pathway kinases
Outputs: signaling pathway kinases
Compartment: cytosol
Positive regulators: Ca2+

Step 2. expression of ICE1 homolog
Outputs: ICE1 (Os01g0928000)
Compartment: nucleoplasm
Positive regulators: signaling pathway kinases [cytosol]

Step 3. sumoylation of ICE1 mediated by SIZ1 homolog
Reaction: ICE1 (Os01g0928000) -> sumoylated ICE1 (Os01g0928000)
Compartment: nucleoplasm
Catalyst: SIZ1 homolog, SUMO transferase activity
Positive regulators: signaling pathway kinases [cytosol]
Where:
  SIZ1 homolog = any of SIZ1 homolog (SIZ2), SIZ1 homolog
PMID: 17855156

Step 4. expression of MYB15 homolog
Outputs: MYB15 homolog (MYB30)
Compartment: nucleoplasm
Inhibitors (-): sumoylated ICE1 (Os01g0928000)

Step 5. ubiquitinylation of ICE1 mediated by HOS1 homolog
Reaction: sumoylated ICE1 (Os01g0928000) -> ubiquitinylated ICE1 (Os01g0928000)
Compartment: nucleoplasm
Catalyst: HOS1 homolog, ubiquitin protein ligase activity

Step 6. expression of ZAT12 homolog
Outputs: ZAT12 homolog (Os01g0838600)
Compartment: nucleoplasm
Positive regulators: signaling pathway kinases [cytosol]

Step 7. expression of CBF1 homolog
Outputs: CBF1 homolog
Compartment: nucleoplasm
Positive regulators: sumoylated ICE1 (Os01g0928000)
Inhibitors (-): MYB15 homolog (MYB30) | ZAT12 homolog (Os01g0838600)
Where:
  CBF1 homolog = any of CBF1 homolog (DREB1D), DREB1C, CBF1 homolog (DREB1E), DREB1G

Step 8. expression of RAP2-1 homolog
Outputs: RAP2.1 homolog (Os06g0166400)
Compartment: nucleoplasm
Positive regulators: CBF1 homolog

Step 9. expression of LOS2 homolog
Outputs: LOS2 homolog
Compartment: nucleoplasm
Positive regulators: signaling pathway kinases [cytosol]
Where:
  LOS2 homolog = any of LOS2 homolog (ENO1), LOS2 homolog (Os06g0136600)

Step 10. expression of ZAT10 homolog
Outputs: ZAT10 homolog (Os12g0583700)
Compartment: nucleoplasm
Inhibitors (-): CBF1 homolog | LOS2 homolog

Step 11. expression of COR gene homologs
Outputs: COR gene homologs
Compartment: nucleoplasm
Positive regulators: CBF1 homolog | RAP2.1 homolog (Os06g0166400) | ZAT10 homolog (Os12g0583700) | ZAT12 homolog (Os01g0838600)
Inhibitors (-): ZAT10 homolog (Os12g0583700)

Step 12. modulation of calcium ion concentration
Outputs: Ca2+
Compartment: cytosol

Step 13. expression of CTB1
Outputs: CTB1 (Os04g0619300)
Compartment: nucleoplasm

Step 14. expression of HVA1 homolog
Outputs: HVA1 homolog (LEA19)
Compartment: vacuolar lumen
PMID: 9733520

Step 15. expression of FR6
Outputs: FR6 (Os10g0498700)
Compartment: nucleoplasm

Members (sub-pathways included) (17): DREB1C, DREB1D, DREB1E, DREB1G, ENO1, HOS1, LEA19, MYB30, Os01g0838600, Os01g0928000, Os04g0619300, Os06g0136600, Os06g0166400, Os10g0498700, Os12g0583700, SIZ1, SIZ2

Pathway: Response to cold temperature
Plant Reactome R-OSA-8879007; GO: response to cold (GO:0009409)

Parent pathway: Responses to stimuli: abiotic stimuli and stresses
Contains the pathways:
- Membrane rigidification (followed by: modulation of calcium ion concentration)
- Cold acclimation
- Proteolysis